CDK5
Type: protein
Organism: Homo sapiens
Identifier: Q00535
Protein name: Cyclin-dependent kinase 5

Targets:
1. CDK5 is a component of CDK5/CDK5R1 (complex). PMID 11331872
2. CDK5 up-regulates the activity of ADD1 by phosphorylation at Thr724. PMID 31548578
3. CDK5 up-regulates AGAP2 by phosphorylation at Ser279. PMID 18487454
4. CDK5 up-regulates the quantity of ALDH1A1 by phosphorylation at Ser75, Ser274. PMID 29948941
5. CDK5 up-regulates the activity of APEX1 by phosphorylation at Thr233. PMID 21727086
6. CDK5 up-regulates AR by phosphorylation at Ser83. PMID 21799006
7. CDK5 up-regulates ATM by phosphorylation at Ser794. PMID 19151707
8. CDK5 up-regulates the activity of BACE1 by phosphorylation at Thr252. PMID 26317805
9. CDK5 up-regulates the activity of CASK by phosphorylation. PMID 18054859
10. CDK5 up-regulates the activity of CDK16 by phosphorylation. PMID 12084709
11. CDK5 stabilizes CLIC4 by phosphorylation at Ser108. PMID 30237421
12. CDK5 up-regulates CLOCK by phosphorylation at Thr451, Thr461. PMID 24235147
13. CDK5 up-regulates the activity of CORO1A by phosphorylation at Thr424. PMID 26823173
14. CDK5 up-regulates the activity of CREB1 by phosphorylation. PMID 29742423
15. CDK5 up-regulates CRMP1 by phosphorylation at Thr509, Ser522. PMID 16611631, PMID 18003833
16. CDK5 up-regulates the activity of CTNNB1 by phosphorylation at Ser246, Ser191. PMID 26509276
17. CDK5 up-regulates the activity of CTNND2 by phosphorylation. PMID 20573893
18. CDK5 up-regulates the activity of DBN1 by phosphorylation at Ser142. PMID 23979715
19. CDK5 up-regulates the activity of DLC1 by phosphorylation at Ser642, Ser557, Ser946, Ser859. PMID 25452387
20. CDK5 up-regulates the activity of DNM1 by phosphorylation at Ser778, Ser774. PMID 12855954
21. CDK5 up-regulates the activity of DNM1L by phosphorylation at Ser616. PMID 25730670
22. CDK5 up-regulates DNMT1 by phosphorylation at Ser154. PMID 21565170
23. CDK5 up-regulates the activity of DPYSL3 by phosphorylation at Thr514, Ser518, Thr509. PMID 16611631
24. CDK5 up-regulates the activity of DYNLL1 by phosphorylation. PMID 25452387
25. CDK5 up-regulates the activity of ERBB2 by phosphorylation. PMID 26509276
26. CDK5 up-regulates the activity of ERBB3 by phosphorylation at Thr873, Ser1123. PMID 12824184
27. CDK5 up-regulates the activity of ERBB4 by phosphorylation at Thr1152. PMID 24142862
28. CDK5 up-regulates the activity of EZR by phosphorylation at Thr235. PMID 12769842
29. CDK5 up-regulates the activity of FOXC2 by phosphorylation. PMID 26327394
30. CDK5 up-regulates the activity of GRIN2A by phosphorylation at Ser1232. PMID 11675505
31. CDK5 up-regulates the activity of HIF1A by phosphorylation at Ser687. PMID 27027353
32. CDK5 up-regulates HTRA2 by phosphorylation at Ser400. PMID 21701498
33. CDK5 up-regulates HTT by phosphorylation at Ser1199, Ser1179. PMID 17611284
34. CDK5 up-regulates the activity of KALRN by phosphorylation. PMID 18628310
35. CDK5 up-regulates LMTK2 by phosphorylation at Ser1450. PMID 22220831
36. CDK5 up-regulates the activity of MAPK7 by phosphorylation at Thr733. PMID 27735944
37. CDK5 up-regulates the activity of MIB1 by phosphorylation. PMID 21763614
38. CDK5 up-regulates the activity of NDEL1 by phosphorylation at Ser231, Ser198, Ser242. PMID 12796778
39. CDK5 up-regulates NFAT5 by phosphorylation at Thr135. PMID 21209322
40. CDK5 up-regulates the activity of NGEF by phosphorylation. PMID 28769056
41. CDK5 up-regulates the activity of NOTCH1 by phosphorylation. PMID 33960694
42. CDK5 up-regulates the activity of PLD2 by phosphorylation at Ser134. PMID 18625302
43. CDK5 up-regulates the activity of PPP1R1B by phosphorylation at Thr75. PMID 10604473
44. CDK5 up-regulates the quantity of PRNP by phosphorylation. PMID 19587281
45. CDK5 up-regulates PSEN1 by phosphorylation at Thr354. PMID 12056836
46. CDK5 up-regulates PTK2 by phosphorylation at Ser732. PMID 12941275
47. CDK5 up-regulates the activity of PXN by phosphorylation at Ser85. PMID 14970194
48. CDK5 up-regulates the activity of RAPGEF2 by phosphorylation at Ser1124. PMID 25189171
49. CDK5 up-regulates the activity of SIRT2 by phosphorylation at Ser368. PMID 35443760
50. CDK5 up-regulates SRC by phosphorylation at Ser75. PMID 10544291
51. CDK5 up-regulates STAT3 by phosphorylation at Ser727. PMID 15096606
52. CDK5 up-regulates SYN1 by phosphorylation at Ser553, Ser551. PMID 10880969
53. CDK5 up-regulates the activity of SYNGAP1 by phosphorylation. PMID 26912996
54. CDK5 up-regulates the activity of TH by phosphorylation. PMID 15471880
55. CDK5 up-regulates TLN1 by phosphorylation at Ser425. PMID 19363486
56. CDK5 up-regulates TP53 by phosphorylation at Ser46, Ser15, Ser33, Ser20. PMID 17591690
57. CDK5 stabilizes TPX2 by phosphorylation at Ser486. PMID 31272499
58. CDK5 up-regulates the activity of TRIM59 by phosphorylation at Ser308. PMID 31488827
59. CDK5 up-regulates the activity of TRIO by phosphorylation. PMID 15331630
60. CDK5 up-regulates the activity of TRPV1 by phosphorylation. PMID 26894912
61. CDK5 up-regulates the activity of VIM by phosphorylation at Ser56. PMID 21465480
62. CDK5 up-regulates the activity of VRK3 by phosphorylation at Ser108. PMID 27346674
63. CDK5 up-regulates the activity of XDH by phosphorylation. PMID 25831123
64. CDK5 destabilizes AMFR by phosphorylation at Ser516. PMID 28528366
65. CDK5 destabilizes BAG3 by phosphorylation at Ser291. PMID 31955914
66. CDK5 destabilizes CALD1 by phosphorylation at Ser789. PMID 21791703
67. CDK5 down-regulates CAMKK2 by phosphorylation at Ser129, Ser137, Ser133. PMID 22778263
68. CDK5 down-regulates the activity of CDH1 by phosphorylation. PMID 22836916
69. CDK5 down-regulates CDK5R1 by phosphorylation at Thr138, Ser8. PMID 18326489
70. CDK5 down-regulates the activity of CDKN1B by phosphorylation at Ser10, Thr187. PMID 26146988
71. CDK5 down-regulates the activity of DLG4 by phosphorylation at Ser35, Thr19, Ser25. PMID 28502042
72. CDK5 destabilizes DLGAP1 by phosphorylation at Ser77. PMID 21829588
73. CDK5 down-regulates the activity of DPYSL2 by phosphorylation at Ser522. PMID 25040932
74. CDK5 down-regulates the activity of DRD2 by phosphorylation at Ser321. PMID 24391960
75. CDK5 down-regulates EPRS1 by phosphorylation at Ser886. PMID 19647514, PMID 21220307
76. CDK5 down-regulates the quantity of GRIN2B by phosphorylation at Ser1116. PMID 24607229
77. CDK5 destabilizes HTR1A by phosphorylation at Thr314. PMID 30712943
78. CDK5 down-regulates the activity of HTR6 by phosphorylation at Ser350. PMID 32047117
79. CDK5 down-regulates the activity of KIF13B by phosphorylation at Thr506. PMID 27512725
80. CDK5 down-regulates LMTK2 by phosphorylation. PMID 12832520
81. CDK5 down-regulates the activity of MAPK10 by phosphorylation at Thr131. PMID 11823425
82. CDK5 down-regulates the activity of MAPT by phosphorylation at Thr534, Thr498, Ser516, Ser552, Thr522, Ser531, Thr529, Ser519, Ser713, Thr548, Ser721. PMID 12387894
83. CDK5 down-regulates MAPT by phosphorylation at Thr522, Ser235, Thr548, Ser519. PMID 12226093, PMID 21215781
84. CDK5 down-regulates the activity of MEF2A by phosphorylation at Ser408. PMID 12691662
85. CDK5 down-regulates the activity of MEF2D by phosphorylation at Ser444. PMID 19812325
86. CDK5 down-regulates the quantity of NEFM by phosphorylation. PMID 28634551
87. CDK5 down-regulates NOS3 by phosphorylation at Ser114. PMID 20213743
88. CDK5 down-regulates the activity of NR1I2 by phosphorylation. PMID 20553580
89. CDK5 down-regulates the activity of NR3C1 by phosphorylation at Ser211, Ser203. PMID 17440046
90. CDK5 down-regulates the activity of PAK1 by phosphorylation at Thr212. PMID 11604394
91. CDK5 down-regulates the activity of PARP1 by phosphorylation at Ser786, Ser785, Ser782. PMID 21922195
92. CDK5 destabilizes PEBP1 by phosphorylation at Thr42. PMID 25104559
93. CDK5 down-regulates the quantity of PHACTR3 by phosphorylation at Ser318. PMID 21487013
94. CDK5 down-regulates PIK3C3 by phosphorylation at Thr159. PMID 20513426
95. CDK5 down-regulates the activity of PIK3C3 by phosphorylation at Thr668. PMID 20513426
96. CDK5 down-regulates PIP5K1C by phosphorylation at Ser650. PMID 15738269
97. CDK5 down-regulates the activity of PLD2 by phosphorylation at Ser134. PMID 18625302
98. CDK5 down-regulates PMAIP1 by phosphorylation at Ser13. PMID 21145489
99. CDK5 down-regulates the activity of PP1 (protein family) by phosphorylation. PMID 12202491
100. CDK5 down-regulates the activity of PPARG by phosphorylation at Ser273. PMID 25827822
101. CDK5 down-regulates the activity of PPP1CA by phosphorylation at Thr320. PMID 12202491, PMID 17202132
102. CDK5 down-regulates the quantity of PPP1R9B by phosphorylation at Ser17. PMID 29786422
103. CDK5 down-regulates the activity of PRKAA2 by phosphorylation. PMID 31786229
104. CDK5 down-regulates PRKN by phosphorylation at Ser131. PMID 17327227
105. CDK5 down-regulates RB1 by phosphorylation at Ser811. PMID 15741232
106. CDK5 down-regulates the quantity of SOX6 by phosphorylation. PMID 24662752
107. CDK5 destabilizes SPAAR by phosphorylation. PMID 28502042
108. CDK5 down-regulates STMN1 by phosphorylation at Ser38. PMID 20630875
109. CDK5 down-regulates STXBP2 by phosphorylation at Thr572. PMID 17716669
110. CDK5 down-regulates the activity of SYNJ1 by phosphorylation at Ser1147. PMID 14704270
111. CDK5 down-regulates the activity of TPPP by phosphorylation at Thr14, Ser160, Ser18. PMID 17693641
112. CDK5 acts, with unknown effect, on AMPH by phosphorylation at Ser285, Ser276, Ser272. PMID 11113134
113. CDK5 acts, with unknown effect, on APP by phosphorylation at Thr743. PMID 10936190
114. CDK5 acts, with unknown effect, on CABLES1 by phosphorylation at Ser313. PMID 11733001
115. CDK5 acts, with unknown effect, on NES by phosphorylation at Thr1299, Thr315. PMID 12832492
116. CDK5 acts, with unknown effect, on PPP1R1A by phosphorylation at Ser67. PMID 11278334
117. CDK5 acts, with unknown effect, on PPP1R2 by phosphorylation at Thr73. PMID 11320080
118. CDK5 acts, with unknown effect, on STMN3 by phosphorylation at Ser68, Ser73. PMID 22577147